Organism: Homo sapiens
Source: PhosphoSitePlus regulatory sites

Modified sites with a known effect (1):
- S43 phosphorylation: IDGSHWLsMREVLRE | domain UDPGT | function: enzymatic activity, induced | PMID 26094731

Protein: UGT1A3 (UDP glucuronosyltransferase family 1 member A3)
Protein type: Carbohydrate Metabolism - ascorbate and aldarate; Carbohydrate Metabolism - pentose and glucuronate interconversions; Carbohydrate Metabolism - starch and sucrose; Cofactor and Vitamin Metabolism - porphyrin and chlorophyll; Cofactor and Vitamin Metabolism - retinol; EC 2.4.1.17; Lipid Metabolism - androgen and estrogen; Membrane protein, integral; Transferase; Xenobiotic Metabolism - drug metabolism - cytochrome P450; Xenobiotic Metabolism - drug metabolism - other enzymes; Xenobiotic Metabolism - metabolism by cytochrome P450
UniProt: P35503
